Organism: Pyrobaculum neutrophilum (strain DSM 2338 / JCM 9278 / NBRC 100436 / V24Sta) (Thermoproteus neutrophilus)

Sub-pathway: (R)-mevalonate from acetyl-CoA
Step 2 of 3: Hydroxymethylglutaryl-CoA synthase, gene Tneu_1356, UniProt B1Y953, EC 2.3.3.10
  acetoacetyl-CoA + acetyl-CoA + H2O => (3S)-3-hydroxy-3-methylglutaryl-CoA + CoA + H(+) [RHEA:10188]
  Function: Catalyzes the condensation of acetyl-CoA with acetoacetyl-CoA to form 3-hydroxy-3-methylglutaryl-CoA (HMG-CoA). Functions in the mevalonate (MVA) pathway leading to isopentenyl diphosphate (IPP), a key precursor for the biosynthesis of isoprenoid compounds that are building blocks of archaeal membrane lipids.
  Evidence for the pathway: by sequence model

Pathway: (R)-mevalonate biosynthesis (metabolic intermediate biosynthesis) in Pyrobaculum neutrophilum (strain DSM 2338 / JCM 9278 / NBRC 100436 / V24Sta) (Thermoproteus neutrophilus).
